Glutathione
Mytilus galloprovincialis, Comparative Toxicogenomics Database, MeSH D005978

Effects on cell and tissue processes:
- [Graphite results in increased response to oxidative stress] which results in increased abundance of Glutathione, in Digestive System, Exocrine Glands (PMID 31229880)
- triphenyl phosphate inhibits the reaction [[Graphite results in increased response to oxidative stress] which results in increased abundance of Glutathione], in Digestive System, Exocrine Glands (PMID 31229880)
